1,2-dibromo-4-(1,2-dibromoethyl)cyclohexane (part 2 of 2)
Mus musculus, Comparative Toxicogenomics Database, MeSH C517232

- 1,2-dibromo-4-(1,2-dibromoethyl)cyclohexane inhibits the reaction [Testosterone deficiency results in decreased expression of MFSD13B mRNA] (PMID 33848595)
- 1,2-dibromo-4-(1,2-dibromoethyl)cyclohexane inhibits the reaction [Testosterone deficiency results in increased expression of MFSD9 mRNA] (PMID 33848595)
- 1,2-dibromo-4-(1,2-dibromoethyl)cyclohexane inhibits the reaction [Testosterone deficiency results in decreased expression of MPP3 mRNA] (PMID 33848595)
- 1,2-dibromo-4-(1,2-dibromoethyl)cyclohexane inhibits the reaction [Testosterone deficiency results in increased expression of MRE11A mRNA] (PMID 33848595)
- 1,2-dibromo-4-(1,2-dibromoethyl)cyclohexane inhibits the reaction [Testosterone deficiency results in decreased expression of MROH4 mRNA] (PMID 33848595)
- 1,2-dibromo-4-(1,2-dibromoethyl)cyclohexane inhibits the reaction [Testosterone deficiency results in increased expression of MS4A7 mRNA] (PMID 33848595)
- 1,2-dibromo-4-(1,2-dibromoethyl)cyclohexane inhibits the reaction [Testosterone deficiency results in decreased expression of MSMB mRNA] (PMID 33848595)
- 1,2-dibromo-4-(1,2-dibromoethyl)cyclohexane inhibits the reaction [Testosterone deficiency results in decreased expression of MTHFD2 mRNA] (PMID 33848595)
- 1,2-dibromo-4-(1,2-dibromoethyl)cyclohexane inhibits the reaction [Testosterone deficiency results in increased expression of NCKAP5 mRNA] (PMID 33848595)
- 1,2-dibromo-4-(1,2-dibromoethyl)cyclohexane inhibits the reaction [Testosterone deficiency results in increased expression of NFIB mRNA] (PMID 33848595)
- 1,2-dibromo-4-(1,2-dibromoethyl)cyclohexane inhibits the reaction [Testosterone deficiency results in increased expression of NHSL3 mRNA] (PMID 33848595)
- 1,2-dibromo-4-(1,2-dibromoethyl)cyclohexane inhibits the reaction [Testosterone deficiency results in decreased expression of NKX2-6 mRNA] (PMID 33848595)
- 1,2-dibromo-4-(1,2-dibromoethyl)cyclohexane inhibits the reaction [Testosterone deficiency results in decreased expression of NKX3-1 mRNA] (PMID 33848595)
- 1,2-dibromo-4-(1,2-dibromoethyl)cyclohexane inhibits the reaction [Testosterone deficiency results in increased expression of NOXA1 mRNA] (PMID 33848595)
- 1,2-dibromo-4-(1,2-dibromoethyl)cyclohexane inhibits the reaction [Testosterone deficiency results in increased expression of NOXO1 mRNA] (PMID 33848595)
- 1,2-dibromo-4-(1,2-dibromoethyl)cyclohexane inhibits the reaction [Testosterone deficiency results in decreased expression of NRIP3 mRNA] (PMID 33848595)
- 1,2-dibromo-4-(1,2-dibromoethyl)cyclohexane inhibits the reaction [Testosterone deficiency results in decreased expression of NUDT22 mRNA] (PMID 33848595)
- 1,2-dibromo-4-(1,2-dibromoethyl)cyclohexane inhibits the reaction [Testosterone deficiency results in increased expression of NXPE4 mRNA] (PMID 33848595)
- 1,2-dibromo-4-(1,2-dibromoethyl)cyclohexane inhibits the reaction [Testosterone deficiency results in decreased expression of ODC1 mRNA] (PMID 33848595)
- 1,2-dibromo-4-(1,2-dibromoethyl)cyclohexane inhibits the reaction [Testosterone deficiency results in decreased expression of OSBPL6 mRNA] (PMID 33848595)
- 1,2-dibromo-4-(1,2-dibromoethyl)cyclohexane inhibits the reaction [Testosterone deficiency results in increased expression of OXCT1 mRNA] (PMID 33848595)
- 1,2-dibromo-4-(1,2-dibromoethyl)cyclohexane inhibits the reaction [Testosterone deficiency results in decreased expression of P2RX5 mRNA] (PMID 33848595)
- 1,2-dibromo-4-(1,2-dibromoethyl)cyclohexane inhibits the reaction [Testosterone deficiency results in increased expression of P2RY13 mRNA] (PMID 33848595)
- 1,2-dibromo-4-(1,2-dibromoethyl)cyclohexane inhibits the reaction [Testosterone deficiency results in increased expression of PBX1 mRNA] (PMID 33848595)
- 1,2-dibromo-4-(1,2-dibromoethyl)cyclohexane inhibits the reaction [Testosterone deficiency results in decreased expression of PDIA5 mRNA] (PMID 33848595)
- 1,2-dibromo-4-(1,2-dibromoethyl)cyclohexane inhibits the reaction [Testosterone deficiency results in decreased expression of PDLIM2 mRNA] (PMID 33848595)
- 1,2-dibromo-4-(1,2-dibromoethyl)cyclohexane inhibits the reaction [Testosterone deficiency results in decreased expression of PDP2 mRNA] (PMID 33848595)
- 1,2-dibromo-4-(1,2-dibromoethyl)cyclohexane inhibits the reaction [Testosterone deficiency results in decreased expression of PDXDC1 mRNA] (PMID 33848595)
- 1,2-dibromo-4-(1,2-dibromoethyl)cyclohexane inhibits the reaction [Testosterone deficiency results in decreased expression of PEX11G mRNA] (PMID 33848595)
- 1,2-dibromo-4-(1,2-dibromoethyl)cyclohexane inhibits the reaction [Testosterone deficiency results in increased expression of PEX3 mRNA] (PMID 33848595)
- 1,2-dibromo-4-(1,2-dibromoethyl)cyclohexane inhibits the reaction [Testosterone deficiency results in decreased expression of PFKFB4 mRNA] (PMID 33848595)
- 1,2-dibromo-4-(1,2-dibromoethyl)cyclohexane inhibits the reaction [Testosterone deficiency results in decreased expression of PHF19 mRNA] (PMID 33848595)
- 1,2-dibromo-4-(1,2-dibromoethyl)cyclohexane inhibits the reaction [Testosterone deficiency results in decreased expression of PIGA mRNA] (PMID 33848595)
- 1,2-dibromo-4-(1,2-dibromoethyl)cyclohexane inhibits the reaction [Testosterone deficiency results in decreased expression of PLEKHA8 mRNA] (PMID 33848595)
- 1,2-dibromo-4-(1,2-dibromoethyl)cyclohexane inhibits the reaction [Testosterone deficiency results in increased expression of PLSCR1 mRNA] (PMID 33848595)
- 1,2-dibromo-4-(1,2-dibromoethyl)cyclohexane inhibits the reaction [Testosterone deficiency results in decreased expression of POMGNT2 mRNA] (PMID 33848595)
- 1,2-dibromo-4-(1,2-dibromoethyl)cyclohexane inhibits the reaction [Testosterone deficiency results in decreased expression of POMT2 mRNA] (PMID 33848595)
- 1,2-dibromo-4-(1,2-dibromoethyl)cyclohexane inhibits the reaction [Testosterone deficiency results in increased expression of PPA2 mRNA] (PMID 33848595)
- 1,2-dibromo-4-(1,2-dibromoethyl)cyclohexane inhibits the reaction [Testosterone deficiency results in increased expression of PPDPF mRNA] (PMID 33848595)
- 1,2-dibromo-4-(1,2-dibromoethyl)cyclohexane inhibits the reaction [Testosterone deficiency results in decreased expression of PREB mRNA] (PMID 33848595)
- 1,2-dibromo-4-(1,2-dibromoethyl)cyclohexane inhibits the reaction [Testosterone deficiency results in increased expression of PRKD3 mRNA] (PMID 33848595)
- 1,2-dibromo-4-(1,2-dibromoethyl)cyclohexane inhibits the reaction [Testosterone deficiency results in increased expression of PSMB9 mRNA] (PMID 33848595)
- 1,2-dibromo-4-(1,2-dibromoethyl)cyclohexane inhibits the reaction [Testosterone deficiency results in increased expression of PSME1 mRNA] (PMID 33848595)
- 1,2-dibromo-4-(1,2-dibromoethyl)cyclohexane inhibits the reaction [Testosterone deficiency results in decreased expression of PTGES3L mRNA] (PMID 33848595)
- 1,2-dibromo-4-(1,2-dibromoethyl)cyclohexane inhibits the reaction [Testosterone deficiency results in decreased expression of PYCR1 mRNA] (PMID 33848595)
- 1,2-dibromo-4-(1,2-dibromoethyl)cyclohexane inhibits the reaction [Testosterone deficiency results in increased expression of PYGB mRNA] (PMID 33848595)
- 1,2-dibromo-4-(1,2-dibromoethyl)cyclohexane inhibits the reaction [Testosterone deficiency results in increased expression of RAB32 mRNA] (PMID 33848595)
- 1,2-dibromo-4-(1,2-dibromoethyl)cyclohexane inhibits the reaction [Testosterone deficiency results in decreased expression of RAB39B mRNA] (PMID 33848595)
- 1,2-dibromo-4-(1,2-dibromoethyl)cyclohexane inhibits the reaction [Testosterone deficiency results in increased expression of RASA2 mRNA] (PMID 33848595)
- 1,2-dibromo-4-(1,2-dibromoethyl)cyclohexane inhibits the reaction [Testosterone deficiency results in increased expression of RASSF7 mRNA] (PMID 33848595)
- 1,2-dibromo-4-(1,2-dibromoethyl)cyclohexane inhibits the reaction [Testosterone deficiency results in increased expression of REEP3 mRNA] (PMID 33848595)
- 1,2-dibromo-4-(1,2-dibromoethyl)cyclohexane inhibits the reaction [Testosterone deficiency results in decreased expression of RHBDD3 mRNA] (PMID 33848595)
- 1,2-dibromo-4-(1,2-dibromoethyl)cyclohexane inhibits the reaction [Testosterone deficiency results in increased expression of RIN2 mRNA] (PMID 33848595)
- 1,2-dibromo-4-(1,2-dibromoethyl)cyclohexane inhibits the reaction [Testosterone deficiency results in increased expression of RNF103 mRNA] (PMID 33848595)
- 1,2-dibromo-4-(1,2-dibromoethyl)cyclohexane inhibits the reaction [Testosterone deficiency results in increased expression of RNF145 mRNA] (PMID 33848595)
- 1,2-dibromo-4-(1,2-dibromoethyl)cyclohexane inhibits the reaction [Testosterone deficiency results in decreased expression of RNU6 mRNA] (PMID 33848595)
- 1,2-dibromo-4-(1,2-dibromoethyl)cyclohexane inhibits the reaction [Testosterone deficiency results in increased expression of RPL22 mRNA] (PMID 33848595)
- 1,2-dibromo-4-(1,2-dibromoethyl)cyclohexane inhibits the reaction [Testosterone deficiency results in decreased expression of RRBP1 mRNA] (PMID 33848595)
- 1,2-dibromo-4-(1,2-dibromoethyl)cyclohexane inhibits the reaction [Testosterone deficiency results in decreased expression of SCGB2B7 mRNA] (PMID 33848595)
- 1,2-dibromo-4-(1,2-dibromoethyl)cyclohexane inhibits the reaction [Testosterone deficiency results in decreased expression of SEC22B mRNA] (PMID 33848595)
- 1,2-dibromo-4-(1,2-dibromoethyl)cyclohexane inhibits the reaction [Testosterone deficiency results in decreased expression of SERF2 mRNA] (PMID 33848595)
- 1,2-dibromo-4-(1,2-dibromoethyl)cyclohexane inhibits the reaction [Testosterone deficiency results in increased expression of SERPINB1A mRNA] (PMID 33848595)
- 1,2-dibromo-4-(1,2-dibromoethyl)cyclohexane inhibits the reaction [Testosterone deficiency results in increased expression of SIPA1L1 mRNA] (PMID 33848595)
- 1,2-dibromo-4-(1,2-dibromoethyl)cyclohexane inhibits the reaction [Testosterone deficiency results in increased expression of SLC16A11 mRNA] (PMID 33848595)
- 1,2-dibromo-4-(1,2-dibromoethyl)cyclohexane inhibits the reaction [Testosterone deficiency results in decreased expression of SLC17A9 mRNA] (PMID 33848595)
- 1,2-dibromo-4-(1,2-dibromoethyl)cyclohexane inhibits the reaction [Testosterone deficiency results in increased expression of SLC34A2 mRNA] (PMID 33848595)
- 1,2-dibromo-4-(1,2-dibromoethyl)cyclohexane inhibits the reaction [Testosterone deficiency results in increased expression of SLC39A8 mRNA] (PMID 33848595)
- 1,2-dibromo-4-(1,2-dibromoethyl)cyclohexane inhibits the reaction [Testosterone deficiency results in increased expression of SLC40A1 mRNA] (PMID 33848595)
- 1,2-dibromo-4-(1,2-dibromoethyl)cyclohexane inhibits the reaction [Testosterone deficiency results in decreased expression of SMARCD3 mRNA] (PMID 33848595)
- 1,2-dibromo-4-(1,2-dibromoethyl)cyclohexane inhibits the reaction [Testosterone deficiency results in decreased expression of SMPDL3A mRNA] (PMID 33848595)
- 1,2-dibromo-4-(1,2-dibromoethyl)cyclohexane inhibits the reaction [Testosterone deficiency results in decreased expression of SNHG18 mRNA] (PMID 33848595)
- 1,2-dibromo-4-(1,2-dibromoethyl)cyclohexane inhibits the reaction [Testosterone deficiency results in increased expression of SOCS5 mRNA] (PMID 33848595)
- 1,2-dibromo-4-(1,2-dibromoethyl)cyclohexane inhibits the reaction [Testosterone deficiency results in increased expression of SORL1 mRNA] (PMID 33848595)
- 1,2-dibromo-4-(1,2-dibromoethyl)cyclohexane inhibits the reaction [Testosterone deficiency results in increased expression of SPATA24 mRNA] (PMID 33848595)
- 1,2-dibromo-4-(1,2-dibromoethyl)cyclohexane inhibits the reaction [Testosterone deficiency results in decreased expression of SPG7 mRNA] (PMID 33848595)
- 1,2-dibromo-4-(1,2-dibromoethyl)cyclohexane inhibits the reaction [Testosterone deficiency results in decreased expression of SPINK11 mRNA] (PMID 33848595)
- 1,2-dibromo-4-(1,2-dibromoethyl)cyclohexane inhibits the reaction [Testosterone deficiency results in decreased expression of SPINK5 mRNA] (PMID 33848595)
- 1,2-dibromo-4-(1,2-dibromoethyl)cyclohexane inhibits the reaction [Testosterone deficiency results in decreased expression of SS18L2 mRNA] (PMID 33848595)
- 1,2-dibromo-4-(1,2-dibromoethyl)cyclohexane inhibits the reaction [Testosterone deficiency results in increased expression of STEAP2 mRNA] (PMID 33848595)
- 1,2-dibromo-4-(1,2-dibromoethyl)cyclohexane inhibits the reaction [Testosterone deficiency results in increased expression of SUCLG2 mRNA] (PMID 33848595)
- 1,2-dibromo-4-(1,2-dibromoethyl)cyclohexane inhibits the reaction [Testosterone deficiency results in increased expression of SWAP70 mRNA] (PMID 33848595)
- 1,2-dibromo-4-(1,2-dibromoethyl)cyclohexane inhibits the reaction [Testosterone deficiency results in decreased expression of SYBU mRNA] (PMID 33848595)
- 1,2-dibromo-4-(1,2-dibromoethyl)cyclohexane inhibits the reaction [Testosterone deficiency results in increased expression of SYTL3 mRNA] (PMID 33848595)
- 1,2-dibromo-4-(1,2-dibromoethyl)cyclohexane inhibits the reaction [Testosterone deficiency results in decreased expression of SYVN1 mRNA] (PMID 33848595)
- 1,2-dibromo-4-(1,2-dibromoethyl)cyclohexane inhibits the reaction [Testosterone deficiency results in increased expression of TAX1BP1 mRNA] (PMID 33848595)
- 1,2-dibromo-4-(1,2-dibromoethyl)cyclohexane inhibits the reaction [Testosterone deficiency results in decreased expression of TBL2 mRNA] (PMID 33848595)
- 1,2-dibromo-4-(1,2-dibromoethyl)cyclohexane inhibits the reaction [Testosterone deficiency results in decreased expression of TFRC mRNA] (PMID 33848595)
- 1,2-dibromo-4-(1,2-dibromoethyl)cyclohexane inhibits the reaction [Testosterone deficiency results in increased expression of TGFB2 mRNA] (PMID 33848595)
- 1,2-dibromo-4-(1,2-dibromoethyl)cyclohexane inhibits the reaction [Testosterone deficiency results in increased expression of TGM2 mRNA] (PMID 33848595)
- 1,2-dibromo-4-(1,2-dibromoethyl)cyclohexane inhibits the reaction [Testosterone deficiency results in decreased expression of TMEM160 mRNA] (PMID 33848595)
- 1,2-dibromo-4-(1,2-dibromoethyl)cyclohexane inhibits the reaction [Testosterone deficiency results in decreased expression of TMEM214 mRNA] (PMID 33848595)
- 1,2-dibromo-4-(1,2-dibromoethyl)cyclohexane inhibits the reaction [lipopolysaccharide, E coli O55-B5 results in increased expression of TNF mRNA] (PMID 31696622)
- 1,2-dibromo-4-(1,2-dibromoethyl)cyclohexane inhibits the reaction [Testosterone deficiency results in increased expression of TNIK mRNA] (PMID 33848595)
- 1,2-dibromo-4-(1,2-dibromoethyl)cyclohexane inhibits the reaction [Testosterone deficiency results in decreased expression of TRPV6 mRNA] (PMID 33848595)
- 1,2-dibromo-4-(1,2-dibromoethyl)cyclohexane inhibits the reaction [Testosterone deficiency results in decreased expression of TTC7B mRNA] (PMID 33848595)
- 1,2-dibromo-4-(1,2-dibromoethyl)cyclohexane inhibits the reaction [Testosterone deficiency results in decreased expression of TTPAL mRNA] (PMID 33848595)
- 1,2-dibromo-4-(1,2-dibromoethyl)cyclohexane inhibits the reaction [Testosterone deficiency results in increased expression of UHRF2 mRNA] (PMID 33848595)
- 1,2-dibromo-4-(1,2-dibromoethyl)cyclohexane inhibits the reaction [Testosterone deficiency results in decreased expression of USO1 mRNA] (PMID 33848595)
- 1,2-dibromo-4-(1,2-dibromoethyl)cyclohexane inhibits the reaction [Testosterone deficiency results in decreased expression of VEGFA mRNA] (PMID 33848595)
- 1,2-dibromo-4-(1,2-dibromoethyl)cyclohexane inhibits the reaction [Testosterone deficiency results in increased expression of VNN3 mRNA] (PMID 33848595)
- 1,2-dibromo-4-(1,2-dibromoethyl)cyclohexane inhibits the reaction [Testosterone deficiency results in increased expression of VSIG10 mRNA] (PMID 33848595)
- 1,2-dibromo-4-(1,2-dibromoethyl)cyclohexane inhibits the reaction [Testosterone deficiency results in decreased expression of WFDC3 mRNA] (PMID 33848595)
- 1,2-dibromo-4-(1,2-dibromoethyl)cyclohexane inhibits the reaction [Testosterone deficiency results in decreased expression of WIPI1 mRNA] (PMID 33848595)
- 1,2-dibromo-4-(1,2-dibromoethyl)cyclohexane inhibits the reaction [Testosterone deficiency results in increased expression of WWC2 mRNA] (PMID 33848595)
- 1,2-dibromo-4-(1,2-dibromoethyl)cyclohexane inhibits the reaction [Testosterone deficiency results in decreased expression of WWP1 mRNA] (PMID 33848595)
- 1,2-dibromo-4-(1,2-dibromoethyl)cyclohexane inhibits the reaction [Testosterone deficiency results in decreased expression of ZBTB16 mRNA] (PMID 33848595)
- 1,2-dibromo-4-(1,2-dibromoethyl)cyclohexane inhibits the reaction [Testosterone deficiency results in increased expression of ZC3H6 mRNA] (PMID 33848595)
- 1,2-dibromo-4-(1,2-dibromoethyl)cyclohexane inhibits the reaction [Testosterone deficiency results in increased expression of ZFP608 mRNA] (PMID 33848595)

Effects on cell and tissue processes:
- 1,2-dibromo-4-(1,2-dibromoethyl)cyclohexane results in decreased cellular metabolic process, in RAW 264.7 Cells (PMID 31696622)
- 1,2-dibromo-4-(1,2-dibromoethyl)cyclohexane affects glutathione biosynthetic process, in RAW 264.7 Cells (PMID 31696622)
- [1,2-dibromo-4-(1,2-dibromoethyl)cyclohexane affects glutathione biosynthetic process] which results in decreased abundance of Glutathione, in RAW 264.7 Cells (PMID 31696622)
- 1,2-dibromo-4-(1,2-dibromoethyl)cyclohexane results in increased lactate dehydrogenase activity, in RAW 264.7 Cells, Extracellular Space (PMID 31696622)
- 1,2-dibromo-4-(1,2-dibromoethyl)cyclohexane affects the reaction [Testosterone deficiency affects morphogenesis of an epithelium], in Prostate (PMID 33848595)
- 1,2-dibromo-4-(1,2-dibromoethyl)cyclohexane inhibits the reaction [Testosterone deficiency results in increased negative regulation of multicellular organism growth], in Body Regions (PMID 33848595)
- 1,2-dibromo-4-(1,2-dibromoethyl)cyclohexane inhibits the reaction [Testosterone deficiency results in increased negative regulation of organ growth], in Prostate (PMID 33848595)
- 1,2-dibromo-4-(1,2-dibromoethyl)cyclohexane affects the reaction [Testosterone deficiency results in decreased prostate glandular acinus morphogenesis], in Prostate (PMID 33848595)
- 1,2-dibromo-4-(1,2-dibromoethyl)cyclohexane affects reactive oxygen species biosynthetic process, in RAW 264.7 Cells (PMID 31696622)
- [1,2-dibromo-4-(1,2-dibromoethyl)cyclohexane affects reactive oxygen species biosynthetic process] which results in increased abundance of Reactive Oxygen Species, in RAW 264.7 Cells (PMID 31696622)
- 1,2-dibromo-4-(1,2-dibromoethyl)cyclohexane results in increased superoxide dismutase activity, in RAW 264.7 Cells (PMID 31696622)
